A lipid-related gene of Homo sapiens (LIPID MAPS Proteome Database).

EC Number: 3.1.3.4
Summary: The protein encoded by this gene is a member of the phosphatidic acid phosphatase (PAP) family. PAPs convert phosphatidic acid to diacylglycerol, and function in de novo synthesis of glycerolipids as well as in receptor-activated signal transduction mediated by phospholipase D. This protein is similar to phosphatidic acid phosphatase type 2A (PPAP2A) and type 2B (PPAP2B). All three proteins contain 6 transmembrane regions, and a consensus N-glycosylation site. This protein has been shown to possess membrane associated PAP activity. Three alternatively spliced transcript variants encoding distinct isoforms have been reported. [provided by RefSeq, Jul 2008]
Catalytic Activity: A 1,2-diacylglycerol 3-phosphate + H(2)O = a 1,2-diacyl-sn-glycerol + phosphate.
Enzyme Regulation: Inhibited by sphingosine, zinc ions and propanolol.
Function: Catalyzes the conversion of phosphatidic acid (PA) to diacylglycerol (DG). In addition it hydrolyzes lysophosphatidic acid (LPA), ceramide-1-phosphate (C-1-P) and sphingosine-1- phosphate (S-1-P). The relative catalytic efficiency is PA > C-1-P > LPA > S-1-P.
Similarity: Belongs to the PA-phosphatase related phosphoesterase family.
Subcellular Location: Membrane; Multi-pass membrane protein.
Subunit: Homodimer.
Tissue Specificity: Found mainly in brain, pancreas and placenta.
KEGG pathways: Fat digestion and absorption; Fc gamma R-mediated phagocytosis
Reactome pathways: Sphingolipid de novo biosynthesis
GO function: phosphatidate phosphatase activity (IEA); phosphoprotein phosphatase activity (TAS)
GO process: dephosphorylation (TAS); small molecule metabolic process (TAS); sphingolipid biosynthetic process (TAS); sphingolipid metabolic process (TAS)
GO component: integral component of membrane (IEA); membrane (TAS); plasma membrane (TAS)
Domains: Lipid phosphate phosphohydrolase 2; Phosphatidic acid phosphatase type 2/haloperoxidase

The entry described above is PPAP2C, phosphatidic acid phosphatase type 2C (Homo sapiens).